Caption: Fig. 1 The tyrosine degradation pathway. The basic defect in alkaptonuria is deficient homogentisate 1,2-dioxygenase activity.
Paper: Cardiac Ochronosis. Ersin Erek, et al. Tex Heart Inst J. 2004;31(4):445-447. PMC548253
Pathway figure: Cardiac Ochronosis
